Organism: Mus musculus
Source: miRTarBase
Content: experimentally tested microRNA to target interactions; genes are those of the organism named

Weak evidence from HITS-CLIP, PMID 21258322 (1):
- Crx (cone-rod homeobox)

Weak evidence from HITS-CLIP, PMID 23142080 (3):
- Celf2 (CUGBP, Elav-like family member 2)
- Man1a2 (mannosidase, alpha, class 1A, member 2)
- Prkacb (protein kinase, cAMP dependent, catalytic, beta)

Weak evidence from HITS-CLIP, PMID 23597149 (3):
Ang Cntn3 Kcnj2

Weak evidence from HITS-CLIP, PMID 25083871 (2):
Chml Erich5

microRNA: mmu-miR-669g
